Possible Homo sapiens genes, matched automatically to the figure's text: STAT5A, STAT5B

Caption: STAT5 influences differentiation, survival, and proliferation through alterations in cellular gene expression. After activation by tyrosine phosphorylation (P), STAT5A and STAT5B form homodimers and heterodimers that move into the nucleus, where they can act as transcription factors to influence gene expression. STAT5, signal transducer and activator of transcription 5.
Paper: Signal transducer and activator of transcription 5 as a key signaling pathway in normal mammary gland developmental biology and breast cancer. Priscilla A Furth, et al. Breast Cancer Res. 2011;13(5):220-220. PMC3262193, F1
Pathway figure: STAT5 influences differentiation, survival, and proliferation through alterations in cellular gene expression
